AICAR-Induced Activation of AMPK Inhibits TSH/SREBP-2/HMGCR Pathway in Liver
AICAR-Induced Activation of AMPK Inhibits TSH/SREBP-2/HMGCR Pathway in Liver. Shudong Liu, et al. PLoS One. 2015;10(5):e0124951. PMC4416759, Fig 7

. Proposed regulatory mechanism of SREBP-2 by TSH and AMPK.

Candidate Homo sapiens genes, from OCR of the figure and alias matching: PRKAG2, PRKAB2, PRKAG3, HMGCS1, PRKAG1, PRKAB1, TSHR, PRKAA1, HMGCR, PRKAA2
